Regulon: YhcF regulon
Organism: Clostridium botulinum A str. ATCC 3502
Source: RegPrecise 3
Regulator type: Transcription factor
Size: 3 genes in 1 operons
Method: comparative genomics reconstruction; positions are relative to the first gene's start codon
Biological process: Multidrug resistance; Multidrug efflux
Regulator family: GntR/Others
Regulator locus tag: CBO0558A
Regulog: YhcF - Clostridia-1

Regulated operons:
- yhcF-yhcG-yhcI. Site: GTGTACTATTTAGATAGTACAG at -43 (score 5.2). Genes: yhcF (CBO0558A): Transcriptional regulator, GntR family; yhcG (CBO0559): ABC-type multidrug transport system, ATPase component; yhcI (CBO0560): ABC-type multidrug transport system, permease component.
